Relations of Homo sapiens ABCC1 in Recon X, through Pathway Commons
Pathway Commons derived these pairs by rule from the database's reactions. Any PMIDs belong to those reactions, and may not test the pair.

ABCC1 catalyses a step that follows the step catalysed by FASN [PMID 16847695, 16983557]; SLCO1B1 [PMID 9334206, 10358072, 12507753].
ABCC1 catalyses a step that precedes the step catalysed by SLCO1B1 [PMID 9334206, 10358072, 12507753].
ABCC1 controls transport of the chemical 3alpha-hydroxy-5beta-androstan-17-one 3-glucosiduronic acid; 5alpha-dihydrotestosterone 17-O-(beta-D-glucuronide); androsterone 3-glucosiduronic acid; bis(beta-glucosyluronate)bilirubin; estriol 16-O-(beta-D-glucuronide); mono(glucosyluronic acid)bilirubin(2-); testosterone 17-glucosiduronic acid.